# MarR regulon

Organism: Escherichia coli K-12 MG1655
Source: RegulonDB 14.5
Regulator type: transcription factor
Targets: 3 genes (0 activated, 3 repressed, 0 both)
Sequences: binding site in capitals, flanks in lower case

MarR, "Multiple antibiotic resistance" , participates in controlling several genes involved in resistance to antibiotics , multidrug efflux , oxidative stress , organic solvents , and heavy metals . The antibiotic resistance associated with MarR appears to involve the acidification of the cytoplasm . MarR is part of the marRAB operon and negatively autoregulates its own expression .

Regulated transcription units and genes:
- marRAB (promoter marRp, sigma70): marR, DNA-binding transcriptional repressor MarR; marA, DNA-binding transcriptional dual regulator MarA; marB, multiple antibiotic resistance protein MarB
    repressor, site cctgcaactaATTACTTGCCAGGGCAACTAATgtgaaaagta at 17.0 from the transcription start; confirmed evidence (automated inference based on similarity to consensus sequences; binding of purified proteins; site mutation; high-throughput genomic selex-chip evidence; a person inferred or reviewed a computer inference of sequence function based on similarity to a consensus sequence.; gene expression analysis). PMID 11751765, 15225313, 29529243, 7768850, 7777530, 8383113, 11321589
    repressor, site catttgacttATACTTGCCTGGGCAATATTATcccctgcaac at -18.0 from the transcription start; confirmed evidence (automated inference based on similarity to consensus sequences; binding of purified proteins; site mutation; high-throughput genomic selex-chip evidence; a person inferred or reviewed a computer inference of sequence function based on similarity to a consensus sequence.; gene expression analysis). PMID 11751765, 15225313, 29529243, 7768850, 7777530, 8383113, 11321589

Encoded by: marR
Also called: SoxQ; InaR; CfxB; MarR
Active forms: DNA-binding transcriptional repressor MarR
Inactive forms: MarR-salicylate
Effectors that inactivate it: salicylate
